Pathway figure: TGFB signaling and inhibition in lung fibrogenesis
Paper: TGF-β: Titan of Lung Fibrogenesis. Xinping Yue, et al. Curr Enzym Inhib. 2010 Jul 1;6(2):10.2174/10067. PMC3812949, F1

Caption: TGF-β signaling and inhibition in lung fibrogenesis. TGF-β plays pivotal roles in the key events of lung fibrogenesis: fibroblast to myofibroblast differentiation, AEC apoptosis and EMT. Each step along the pathway of activation and signaling of TGF-β represents a potential target for regulating the activity of TGF-β. Inh.: inhibition. Please see text for details.
